MNXR202032: lipopolysaccharide core heptose(I) kinase

Reaction: an L-alpha-D-Hep-(1->3)-L-alpha-D-Hep-(1->5)-[alpha-Kdo-(2->4)]-alpha-Kdo-(2->6)-lipid A + ATP = an L-alpha-D-Hep-(1->3)-4-O-phospho-L-alpha-D-Hep-(1->5)-[alpha-Kdo-(2->4)]-alpha-Kdo-(2->6)-lipid A + H(+) + ADP
Mass and charge balanced.
Compounds:
- an L-alpha-D-Hep-(1->3)-L-alpha-D-Hep-(1->5)-[alpha-Kdo-(2->4)]-alpha-Kdo-(2->6)-lipid A (MNXM1561201; chebi:193069), C56H78N2O51P2*6, charge -6, SMILES [*]C(=O)O[C@H]([*])CC(=O)N[C@H]1[C@H](OC[C@H]2O[C@H](OP(=O)([O-])[O-])[C@H](NC(=O)C[C@@H]([*])O)[C@@H](OC(=O)C[C@@H]([*])O)[C@@H]2O)O[C@H](CO[C@]2(C(=O)[O-])C[C@@H](O[C@]3(C(=O)[O-])C[C@@H](O)[C@@H](O)[C@@H]([C@H](O)CO)O3)[C@@H](O[C@H]3O[C@H]([C@@H](O)CO)[C@@H](O)[C@H](O[C@H]4O[C@H]([C@@H](O)CO)[C@@H](O)[C@H](O)[C@@H]4O)[C@@H]3O)[C@@H]([C@H](O)CO)O2)[C@@H](OP(=O)([O-])[O-])[C@@H]1OC(=O)C[C@@H]([*])OC([*])=O
- ATP (MNXM3; chebi:30616), C10H12N5O13P3, charge -4, SMILES NC1=NC=NC2=C1N=CN2[C@@H]1O[C@H](COP(=O)([O-])OP(=O)([O-])OP(=O)([O-])[O-])[C@@H](O)[C@H]1O
- an L-alpha-D-Hep-(1->3)-4-O-phospho-L-alpha-D-Hep-(1->5)-[alpha-Kdo-(2->4)]-alpha-Kdo-(2->6)-lipid A (MNXM1561202; chebi:193070), C56H77N2O54P3*6, charge -8, SMILES [*]C(=O)O[C@H]([*])CC(=O)N[C@H]1[C@H](OC[C@H]2O[C@H](OP(=O)([O-])[O-])[C@H](NC(=O)C[C@@H]([*])O)[C@@H](OC(=O)C[C@@H]([*])O)[C@@H]2O)O[C@H](CO[C@]2(C(=O)[O-])C[C@@H](O[C@]3(C(=O)[O-])C[C@@H](O)[C@@H](O)[C@@H]([C@H](O)CO)O3)[C@@H](O[C@H]3O[C@H]([C@@H](O)CO)[C@@H](OP(=O)([O-])[O-])[C@H](O[C@H]4O[C@H]([C@@H](O)CO)[C@@H](O)[C@H](O)[C@@H]4O)[C@@H]3O)[C@@H]([C@H](O)CO)O2)[C@@H](OP(=O)([O-])[O-])[C@@H]1OC(=O)C[C@@H]([*])OC([*])=O
- H(+) (MNXM1; mnx:PROTON), H, charge 1, SMILES [H+]
- ADP (MNXM40333; chebi:456216), C10H12N5O10P2, charge -3, SMILES NC1=NC=NC2=C1N=CN2[C@@H]1O[C@H](COP(=O)([O-])OP(=O)([O-])[O-])[C@@H](O)[C@H]1O
EC numbers: 2.7.1.235 (lipopolysaccharide core heptose(I) kinase)

The same reaction in each source database:
- Rhea 74087: an L-alpha-D-Hep-(1->3)-L-alpha-D-Hep-(1->5)-[alpha-Kdo-(2->4)]-alpha-Kdo-(2->6)-lipid A + ATP = an L-alpha-D-Hep-(1->3)-4-O-phospho-L-alpha-D-Hep-(1->5)-[alpha-Kdo-(2->4)]-alpha-Kdo-(2->6)-lipid A + ADP + H(+)
